# STARD6, StAR-related lipid transfer (START) domain containing 6 (Homo sapiens)

Lipid-related gene in the LIPID MAPS Proteome Database (LMP001920). Gene ID 147323. UniProt P59095.

Synonyms: -
Alternate names: stAR-related lipid transfer protein 6; START domain containing 6; START domain-containing protein 6
Map Location: 18q21.2
Summary: Cholesterol homeostasis is regulated, at least in part, by sterol regulatory element (SRE)-binding proteins (e.g., SREBP1; MIM 184756) and by liver X receptors (e.g., LXRA; MIM 602423). Upon sterol depletion, LXRs are inactive and SREBPs are cleaved, after which they bind promoter SREs and activate genes involved in cholesterol biosynthesis and uptake. Sterol transport is mediated by vesicles or by soluble protein carriers, such as steroidogenic acute regulatory protein (STAR; MIM 600617). STAR is homologous to a family of proteins containing a 200- to 210-amino acid STAR-related lipid transfer (START) domain, including STARD6 (Soccio et al., 2002 [PubMed 12011452]).[supplied by OMIM, Mar 2008]
Function: May be involved in the intracellular transport of sterols or other lipids. May bind cholesterol or other sterols (By similarity).
Similarity: Contains 1 START domain. {ECO
Reactome pathways: Metabolism; Metabolism of lipids and lipoproteins; Metabolism of steroid hormones and vitamin D; Pregnenolone biosynthesis
GO function: lipid binding (IEA)
GO process: lipid transport (IEA)
Domains: START-like domain; START_lipid-bd_dom